Curated chemical-gene interactions, Comparative Toxicogenomics Database
Organism: Homo sapiens

The compound results in decreased activity of protein:
- CFTR (PMID 15286085)

The compound results in increased expression of protein:
- TSHB (PMID 20439182)

Interactions in context:
- ADM protein affects the abundance of the compound (PMID 15370692)
- [Asbestos, Crocidolite co-treated with IL1B protein] results in increased abundance of the compound (PMID 9698594)
- [Asbestos, Serpentine co-treated with IL1B protein] results in increased abundance of the compound (PMID 9698594)
- IL1B protein results in increased abundance of the compound (PMID 8904084)
- [Particulate Matter results in increased abundance of the compound] which results in decreased methylation of NOS2 promoter (PMID 26372312)
- [[Particulate Matter results in increased abundance of the compound] which results in decreased methylation of NOS2 promoter] which results in increased abundance of Nitric Oxide (PMID 26372312)

Effects on cell and tissue processes:
- the compound results in decreased developmental growth, in Musculoskeletal System (PMID 26151950)
- the compound results in increased hormone secretion, in Blood (PMID 20439182)
- [Prilocaine affects nitrate metabolic process] which results in increased abundance of the compound, in Retinal Pigment Epithelium, Cell Line (PMID 37561044)
- [[the compound co-treated with perchlorate co-treated with thiocyanate] results in increased thyroid-stimulating hormone secretion] which results in increased secretion of TSHB protein, in Serum (PMID 26408806)
- the compound results in increased thyroid-stimulating hormone secretion, in Blood (PMID 20439182)

Compound: Nitrates (MeSH D009566)
